MNXR162096: Phospholipase D (22:6(4Z,7Z,10Z,13Z,16Z,19Z)/18:3(6Z,9Z,12Z)) (phosphatidylcholine)

Reaction: 1-4,7,10,13,16,19-docosahexaenoyl-2-6,9,12-octadecatrienoyl-sn-glycerol-3-phosphate + choline = Phosphatidylcholine(22:6(4Z,7Z,10Z,13Z,16Z,19Z)/18:3(6Z,9Z,12Z)) + H2O
Not balanced or not checked.
Compounds:
- 1-4,7,10,13,16,19-docosahexaenoyl-2-6,9,12-octadecatrienoyl-sn-glycerol-3-phosphate (MNXM1093590; biggM:pa226n3183n6)
- choline (MNXM90; chebi:15354), C5H14NO, charge 1, SMILES C[N+](C)(C)CCO
- Phosphatidylcholine(22:6(4Z,7Z,10Z,13Z,16Z,19Z)/18:3(6Z,9Z,12Z)) (MNXM1093816; biggM:pc226n3183n6)
- H2O (WATER; mnx:WATER), H2O, charge 0, SMILES [H]O[H]

The same reaction in each source database:
- BiGG PLDPC_DHA_GLNA_c (Phospholipase D (22:6(4Z,7Z,10Z,13Z,16Z,19Z)/18:3(6Z,9Z,12Z)) (phosphatidylcholine)): Choline C5H14NO + H+ + 1-4,7,10,13,16,19-docosahexaenoyl-2-6,9,12-octadecatrienoyl-sn-glycerol-3-phosphate = H2O H2O + Phosphatidylcholine(22:6(4Z,7Z,10Z,13Z,16Z,19Z)/18:3(6Z,9Z,12Z))
